Pathway figure: Potential mechanisms for CBD antioxidant activity
Paper: The dual roles of natural cannabidiol in combating oxidative stress and inflammation: A potential intestinal guardian. Biguang Lv, et al. Redox Biol. 2026 Apr;91(NA). PMC12927106, F1
Automatic matches of the figure's words to Homo sapiens gene names (unchecked): SIRT3, CUL3, KEAP1, MAF, CAT
Automatic matches of the figure's words to Mus musculus gene names (unchecked): oh, Sirt3, Cul3, Keap1, Maf, 106821731, Cat, H20

Caption: The potential mechanisms for CBD antioxidant activity. The left panel delineates three primary mechanisms of CBD antioxidant action in vitro: (a) direct radical scavenging, (b) suppression of pro-oxidant enzyme activity, and (c) chelation of metal ions, which is associated with the Fenton reaction. Conversely, the right panel depicts the mechanisms by which CBD modulates the Nrf2/Keap1/ARE pathway in cellular contexts. •OH, hydroxyl radicals; O2−•, superoxide; H2O2: hydrogen peroxide; ETC: electron transport chain; NOX, NADPH oxidases; XO, Xanthine oxidase; Nrf2, Nuclear factor erythroid 2-related factor 2; Keap1, Kelch-like ECH-associated protein 1; Cul3: Cullin-3; AMPK: AMP-activated protein kinase; SIRT3: Sirtuin-3; ROS: Reactive oxygen species; Mafs, small Maf protein; ARE, antioxidant response element; NQO1, NAD(P)H dehydrogenase [quinone] 1; GSH-Px, Glutathione peroxidase; SOD, Superoxide dismutase; GSH, glutathione; CAT, catalase; HO-1, heme oxygenase-1. Closed arrows indicate inhibition; open arrows indicate activation
